Relations of Homo sapiens PML in Comparative Toxicogenomics Database, through Pathway Commons
This database curates links between chemicals and genes. Its gene-to-gene pairs are inferred by rule, often only because both genes are linked to the same chemical, so the cited papers may not show a direct effect.

PML catalyses a step that precedes the step catalysed by AGT [PMID 16003179, 32929351]; LPL [PMID 15910848, 32929351]; PPARD [PMID 29289645, 32929351].
PML changes the state of GHRL [PMID 15998659, 32929351]; PPY [PMID 15998659, 32929351]; PYY [PMID 15998659, 32929351].
PML controls expression of ACTA2 [PMID 32240679]; BCL2 [PMID 20377131]; CD14 [PMID 15988048]; SPI1; SUMO1 [PMID 32240679]; TGFB1 [PMID 32240679]; TP53 [PMID 20377131].
PML controls production of triglyceride [PMID 32929351].
PML has its expression controlled by NOG [PMID 27188386]; UBE2I [PMID 32240679].
PML has its state changed by ABCC1 [PMID 9834237, 12018890, 15748426, 17081986, 20378816, 20609355 and 6 more]; ABCG2 [PMID 12869632, 19884644]; ALDH1A1 [PMID 12130515, 16935935, 27793605, 28130038]; ALDH1A2 [PMID 10862743, 12130515, 12547725, 16166285, 16368932, 16818722 and 6 more]; ALDH1A3 [PMID 12130515, 16207763, 16836633, 16935935, 17473173, 17526768 and 3 more]; AQP7 [PMID 11972053, 28125064]; AQP9 [PMID 9834237, 11972053, 15336539, 15748426, 16968895, 17081986 and 12 more]; AS3MT [PMID 28125064, 28537708]; ATG5 [PMID 28130038]; BCL2 [PMID 19631782]; CSF3 [PMID 9834237, 15748426, 17081986, 20378816, 20609355, 20943951 and 5 more]; CTSL [PMID 23968587, 28125064]; CXCL8 [PMID 25435355, 28238931]; CYP26A1 [PMID 12130515, 16935935, 18059332, 28130038]; CYP26B1 [PMID 12130515, 16935935, 28130038, 29379198]; GSTO1 [PMID 16930657, 28125064]; HCAR2 [PMID 12130515, 16386710, 16935935, 28130038]; HCAR3 [PMID 12130515, 16386710, 16935935, 28130038]; HMOX1 [PMID 12130515, 16935935, 21660147, 28130038]; HSPA1A [PMID 25435355, 31730894]; OGA; PIAS1 [PMID 22406621]; PNP [PMID 12928150, 19248796, 28125064]; PPARG [PMID 12130515, 16935935, 28130038]; PTGDS [PMID 12130515, 16386710, 16935935, 28130038].
PML has its state changed by PTGS1 [PMID 12130515, 16386710, 16935935, 28130038]; RDH10 [PMID 12130515, 16935935, 16982809, 28130038]; RNF4 [PMID 18408734, 20943951, 23028697, 26060329]; SDR16C5 [PMID 12130515, 16935935, 27793605, 28130038]; SENP1 [PMID 26060329]; SET; SLC16A1 [PMID 12130515, 19023563]; SLC2A1 [PMID 9834237, 15748426, 17064664, 17081986, 20378816, 20609355 and 5 more]; SLCO1B1 [PMID 16479312, 28125064]; SUMO1 [PMID 26060329]; SUMO2 [PMID 26060329]; UBE2I [PMID 20378816].
PML is affected by 3-methyladenine [PMID 28130038]; 4'-epidoxorubicin [PMID 19884644]; 4,4'-sulfonyldiphenol [PMID 34186270]; 5-azacytidine [PMID 19194470]; Antimony trioxide [PMID 9834237]; Aroclor 1254 [PMID 16934159]; Arsenic [PMID 18408734]; Arsenic Trioxide [PMID 8704214, 9108090, 9450572, 9716575, 9834237, 11413191 and 35 more]; Bisphenol B [PMID 34186270]; FR900359 [PMID 37730182]; N-benzyloxycarbonyl-L-leucyl-L-leucyl-L-leucinal [PMID 26049103]; Resveratrol [PMID 19631782, 23557933, 25436977]; S-(1,2-dichlorovinyl)-L-cysteine [PMID 35811015]; Selenium [PMID 19244175]; Vitamin E [PMID 19244175]; Zinc deficiency [PMID 16330433]; acrolein [PMID 32699268]; aflatoxin B1 [PMID 19770486, 21641981]; all-trans-retinoic acid [PMID 9834237, 12015078, 12130515, 15748426, 16249480, 16352814 and 7 more]; alpha-pinene [PMID 32699268]; antimony(0) [PMID 26049103]; aristolochic acid A [PMID 33212167]; arsenite(3-) [PMID 24135626]; benzo[a]pyrene [PMID 19770486, 20713471, 22228805, 25435355, 27901495, 32234424]; bisphenol A [PMID 31601247, 34186270].
PML is affected by caffeine [PMID 35688186]; cisplatin [PMID 21151649, 27392435]; cobalt dichloride [PMID 16330433]; coumarin [PMID 35688186]; cycloheximide [PMID 20943951, 26049103]; dicrotophos [PMID 28302478]; dimercaprol [PMID 26598702]; dimethylarsinous acid [PMID 29774349]; dipotassium bis[mu-tartrato(4-)]diantimonate(2-) trihydrate [PMID 9834237]; dorsomorphin [PMID 27188386]; doxorubicin [PMID 29803840]; ellagic acid [PMID 12002526]; enzyme inhibitor [PMID 23301498]; erlotinib hydrochloride [PMID 23440206]; ethyl methanesulfonate [PMID 23649840]; fenofibrate [PMID 32929351]; fulvestrant [PMID 31601247]; ibuprofen [PMID 17070997]; ivermectin [PMID 32959892]; lipopolysaccharide [PMID 12057914, 23430110, 30501627, 35811015]; malathion [PMID 32069766]; methyl methanesulfonate [PMID 23649840]; methylarsonous acid [PMID 28125064, 29774349]; mitoxantrone [PMID 19884644]; nickel atom [PMID 24768652, 25583101].
PML is affected by ozone [PMID 32699268]; phenylarsine oxide [PMID 28125064]; phenylmercury acetate [PMID 27188386]; puerarin [PMID 20416161]; rofecoxib [PMID 17070997]; silicon dioxide [PMID 25351596, 25895662]; sirolimus [PMID 23440206]; sodium arsenite [PMID 12016162, 26049103, 28125064, 30528433]; sulindac [PMID 16273229]; thimerosal [PMID 27188386]; titanium dioxide [PMID 30910687]; toluene [PMID 33438815]; torkinib [PMID 23440206]; valproic acid [PMID 28001369, 29154799]; vanadyl sulfate [PMID 16330358]; volatile organic compound [PMID 32699268]; vorinostat [PMID 19631782, 27189198]; zebularine [PMID 19194470].
PML is in a complex with CCNH; CREBBP; DAXX; RARA; RNF4; SP100; SUMO1; SUMO2; TP53; UBE2I.